Curated chemical-gene interactions, Comparative Toxicogenomics Database
Organism: organism not stated

Interactions in context:
- the compound binds to and results in decreased activity of HRH3 protein (PMID 16867021, 16914292, 19703484)
- the compound binds to and results in decreased activity of HRH4 protein (PMID 19703484, 22926047)

Compound: thioperamide (MeSH C052075)
